Activation, LXR leads to Up Regulation, Acetyl-CoA carboxylase-1 (ACC-1)
Key event relationship 516, AOP-Wiki
Upstream event: Activation, LXR
Downstream event: Up Regulation, Acetyl-CoA carboxylase-1 (ACC-1)

Part of:
- NR1I3 (CAR) suppression leading to hepatic steatosis (AOP 58)